MNXR202880: reaction in the MetaNetX namespace

Reaction: UDP + a ganglioside GA1 + H(+) = UDP-alpha-D-galactose + a ganglioside GA2
Mass and charge balanced.

The same reaction in each source database:
- Rhea 78695: a ganglioside GA2 + UDP-alpha-D-galactose = a ganglioside GA1 + UDP + H(+)
